# HK3
Organism: Arabidopsis thaliana

Ligands in cell-cell communication lists:
- BG5 (Probable glucan endo-1,3-beta-glucosidase BG5): listed by PlantPhoneDB; from interactome2.0
- CKX2 (Cytokinin dehydrogenase 2): listed by PlantPhoneDB; from STRING